POLR3D
Organism: Homo sapiens
Identifier: P05423
Protein name: DNA-directed RNA polymerase III subunit RPC4

Regulation collected from pathway and interaction resources:
- Signalling regulators without a cited paper, each activates POLR3D: MAX, MYC, NFIA, NFIB, NFIC, NFIX, SNRK, SSB [Wang]
- EZH2 (Histone-lysine N-methyltransferase EZH2) induces transcription of POLR3D [TRRUST; PMID 18852463]
- MYC (Myc proto-oncogene protein) induces transcription of POLR3D [ARACNe-GTEx, ENCODE-proximal, HTRI, HTRIdb, DoRothEA confidence D; PMID 12695333]
- USF1 (Upstream stimulatory factor 1) induces transcription of POLR3D [ExTRI, NTNU.Curated; PMID 10606642]
- Binding partners, no direction known: POLR2E [HINT, Wang; PMID 33558764, 33961781, 35271311]; POLR2F [HINT, Wang; PMID 26496610, 33961781, 35271311]; POLR3A [HINT, Wang; PMID 33558764, 33961781, 35271311]; POLR3B [HINT, Wang; PMID 33335104, 33558764, 33558766, 33674783, 33961781, 34675218, 35271311, 37165065]; POLR3E [HINT, HPRD, Wang; PMID 12391170, 26496610, 33335104, 33558764, 33558766, 33674783, 33961781, 34675218, 35271311, 37165065]; POLR3F [HINT, Wang; PMID 20154270, 33961781, 35271311]; POLR3G [HINT, InnateDB; PMID 20154270, 33961781, 35271311, 19631370]; POLR3H [HINT, Wang; PMID 33961781, 35271311]

Intercellular roles and location: intracellular